SynGO synapse annotation of Dlg1
GO-CAM causal activity model. Organism: Mus musculus.
Rationale: SAP97 is part of the machinery that traffics glutamate receptors to the PSD of dendritic spines. In CA1 pyramidal neurons, SAP97 is functionally redundant with other PSD-MAGUKs: "SAP97 is sufficient, but not individually necessary, for AMPAR trafficking to synapses." SAP97 is distinguished from other PSD-MAGUKs by its ability to directly interact with the GluA1 subunit of AMPARs. Fig. 1: "SAP97 Overexpression Enhances Glutamatergic Synaptic Transmission in Immature Neurons." Overexpression of SAP97β hippocampal slice cultures enhanced AMPAR and NMDAR EPSC amplitudes compared to neighboring, control cells (slices from P2 mice, cultured 5d prior viral infection). PPR was not affected by SAP97β expression. These data suggest, "SAP97β is highly effective at trafficking both AMPARs and NMDARs to synapses early in development, at a time when receptor density at synapses is low." Fig. 2: "Long-term in vivo SAP97β overexpression enhances synaptic transmission." SAP97β-GFP was overexpressed in utero at E16; acute hippocampal slices from P8-9 were assayed for effects on synaptic transmission. AMPAR and NMDAR currents were significantly enhanced by SAP97β overexpression, as was the AMPA/NMDA ratio. Isolated NMDAR currents were further shown to have faster decay kinetics. In contrast to Fig. 1B, neurons overexpressing SAP97β throughout development exhibited a significant decrease in PPR relative to control cells. These data are consistent with the involvement of SAP97 in trans-synaptic signaling (previously reported). "Overall, these experiments indicate that SAP97, when overexpressed in a chronic fashion in vivo throughout development rather than acutely in vitro, can greatly enhance synaptic glutamate receptor trafficking." Fig. 3. "Deleting SAP97 does not alter basal synaptic transmission in immature neurons." Western blot analysis confirms loss of SAP97 protein in hippocampal extracts from SAP97 conditional KO mice (ΔSAP97, Dlgh1-fl/fl; nestin-Cre, Fig. 3A). Acute slices made from P9 WT and ΔSAP97 mice showed no significant difference in glutamatergic transmission. Fig. 5. "Deleting SAP97 does not alter basal synaptic transmission or LTP in mature neurons." Acute hippocampal slices from P18-21 WT and ΔSAP97 mice. Fig. 4. "SAP97β overexpression does not enhance synaptic transmission in mature neurons but compensates for PSD-93/-95 double KO." Overexpression of SAP97β in hippocampal slice cultures from WT and PSD-93/-95 double KO mice. SAP97β enhanced AMPAR currents double KO but not WT neurons. NMDAR currents, which are normal in these mice, were unchanged. These data suggest "a virtually complete compensation by SAP97β for the mutant phenotype caused by the elimination of two key PSD-MAGUK proteins.". Experimental description: From "Methods" section: Generation of SAP97 Conditional KO Mice. In Dlgh1fl/fl mice, exon 4 of the Dlgh1 gene is flanked upstream and downstream by loxP sites (33). Recombination that these sites produces a truncated transcript that is not translated into a functional protein (34). Mice homozygous for this genotype were bred with nestin-Cre transgenic mice. Genotypes were confirmed by PCR as described previously (33), and depletion of SAP97 protein level was measured by Western blot analysis... Transfection and Slice Preparation. In utero electroporation of plasmids was carried out as described previously in timed-pregnant (E16) dams (16, 35). Cultured hippocampal slices were prepared from 2- to 9-day-old mice...After 5-10 days in vitro, slice cultures were injected with Semliki Forest virus to overexpress SAP97β, as described previously (7)....

Annotated activities:
1. activity of Dlg1 [cell fractionation, electrophysiology assay, immunodetection assay, knockout, over expression analysis, patch-clamp recording, qualitative western immunoblotting: PMID 20133708]
   part of: neurotransmitter receptor localization to postsynaptic specialization membrane (occurs in glutamatergic synapse (part of hippocampal formation)) [PMID 20133708]

Gene products: Dlg1